MNXR130613: glucuronosyltransferase

Reaction: UDP + Denopamine beta-D-glucuronide = UDP-alpha-D-glucuronate + denopamine
Not balanced or not checked.
EC numbers: 2.4.1.17 (glucuronosyltransferase)

The same reaction in each source database:
- SABIO-RK 11580: UDPglucuronate + Denopamine = UDP + Denopamine beta-D-glucuronide
